carfentanil
organism not stated, Comparative Toxicogenomics Database, MeSH C017114

Carfentanil binds to protein:
- OPRM1 (PMID 15953495)

Interactions in context:
- carfentanil binds to and results in increased activity of OPRM1 protein (PMID 12406535, 18762918)
